superpathway of pyrimidine nucleobases salvage

Source: MetaCyc pathway diagram

Processes:
1. ATP + UDP => ADP + UTP
   catalysed by: Adk (inhibited by AMP); Ndk; nucleoside diphosphate kinase (NDK B, NDK A); AT4G09320; nucleoside diphosphate kinase
2. UTP + H2O + ATP + gln => 2 H+ + CTP + ADP + glu + phosphate
   catalysed by: CTP synthase 2; PyrG; PyrG (needs or is activated by Mg2+, GTP) (inhibited by L-glutamate-5-semialdehyde, 2-thiouridine 5'-triphosphate, CTP, thiourea dioxide); CTP synthase 1
3. uracil + PRPP => UMP + diphosphate
   catalysed by: AT3G53900 [plastid]; YHR128W
4. ATP + UMP => UDP + ADP
   catalysed by: UMP/CMP kinase; PyrH (needs or is activated by GTP) (inhibited by UTP); UMP/CMP kinase (inhibited by Ap5A); YKL024C

Identifier: PWY-7208
